Pathway: D-alanine degradation
Organism: Burkholderia mallei (strain SAVP1)

Class: Amino-acid degradation

Sub-pathway: NH(3) and pyruvate from D-alanine
Step 1 of 1: D-amino acid dehydrogenase, gene dadA (BMASAVP1_A2551), UniProt A1V6K0, EC 1.4.99.-
  a D-alpha-amino acid + A + H2O = a 2-oxocarboxylate + AH2 + NH4(+) [RHEA:18125]
  Cofactors: FAD
